A biochemical reaction

## Equation
3-(Methylthio)acryloyl-CoA + H2O <=> 3-Hydroxy-3-(methylthio)propanoyl-CoA

## Compounds
* H2O (C00001, H2O)
* 3-(Methylthio)acryloyl-CoA (C20955, C25H40N7O17P3S2)
* 3-Hydroxy-3-(methylthio)propanoyl-CoA (C20968, C25H42N7O18P3S2)

## Substrate-product pairs
* 3-(Methylthio)acryloyl-CoA / 3-Hydroxy-3-(methylthio)propanoyl-CoA (RC03311)

This reaction is 3-(methylthio)acryloyl-CoA hydratase.
KEGG reaction R10945
Also called: 3-hydroxy-3-(methylthio)propanoyl-CoA hydro-lyase

## Enzymes
* (methylthio)acryloyl-CoA hydratase (EC 4.2.1.155)

## Comment
* the first step of four-step reaction (see R10936, R10945+R10946+R10947+R06973)

## Cross-references
* RHEA: 45151
